MNXR132919: Xaa-Pro dipeptidyl-peptidase

Reaction: Gly-Pro-4-Nitroanilide + H2O = 4-nitroaniline + glycyl-L-proline
Not balanced or not checked.
Compounds:
- Gly-Pro-4-Nitroanilide (MNXM167852; sabiorkM:20758), C21H22N4O6, charge 0, SMILES O=C(NC1=CC=C([N+](=O)[O-])C=C1)[C@@H]1CCCN1C(=O)CN=C(O)OCC1=CC=CC=C1
- H2O (WATER; mnx:WATER), H2O, charge 0, SMILES [H]O[H]
- 4-nitroaniline (MNXM2087; chebi:17064), C6H6N2O2, charge 0, SMILES NC1=CC=C([N+](=O)[O-])C=C1
- glycyl-L-proline (MNXM727167; chebi:73779), C7H12N2O3, charge 0, SMILES [NH3+]CC(=O)N1CCC[C@H]1C(=O)[O-]
EC numbers: 3.4.14.11 (Xaa-Pro dipeptidyl-peptidase); 3.4.14.5 (dipeptidyl-peptidase IV)

The same reaction in each source database:
- SABIO-RK 6743: H2O + Gly-Pro-4-Nitroanilide = 4-Nitroaniline + Gly-Pro
